Pathway figure: Differential Pathway Expression of Cardiac Muscle Contraction Pathway
Paper: PMC10288531
Possible Homo sapiens genes, matched automatically to the figure's text: TRDN, HRC, TEC, TH, CASQ2, TNC
